Equation: ITP + pyruvate = IDP + phosphoenolpyruvate + H(+)
Left side:
- ITP [ITP(4−)]: CHEBI:61402; formula C10H11N4O14P3, charge -4; SMILES O=c1[nH]cnc2c1ncn2[C@@H]1O[C@H](COP(=O)([O-])OP(=O)([O-])OP(=O)([O-])[O-])[C@@H](O)[C@H]1O
- pyruvate: CHEBI:15361; formula C3H3O3, charge -1; SMILES CC(=O)C(=O)[O-]
Right side:
- IDP [IDP(3−)]: CHEBI:58280; formula C10H11N4O11P2, charge -3; SMILES O=c1[nH]cnc2c1ncn2[C@@H]1O[C@H](COP(=O)([O-])OP(=O)([O-])[O-])[C@@H](O)[C@H]1O
- phosphoenolpyruvate [phosphonatoenolpyruvate]: CHEBI:58702; formula C3H2O6P, charge -3; SMILES C=C(OP(=O)([O-])[O-])C(=O)[O-]
- H(+) [hydron]: CHEBI:15378; formula H, charge 1; SMILES [H+]
Reaction SMILES (left to right): O=C1NC=NC2=C1N=CN2[C@@H]1O[C@H](COP(=O)([O-])OP(=O)([O-])OP(=O)([O-])[O-])[C@@H](O)[C@H]1O.CC(=O)C(=O)[O-]>>O=C1NC=NC2=C1N=CN2[C@@H]1O[C@H](COP(=O)([O-])OP(=O)([O-])[O-])[C@@H](O)[C@H]1O.C=C(OP(=O)([O-])[O-])C(=O)[O-].[H+]
Status: approved, chemically balanced.
Specific form of: a ribonucleoside 5'-triphosphate + pyruvate = a ribonucleoside 5'-diphosphate + phosphoenolpyruvate + H(+) (RHEA:56960)

Literature: PMID:11104698, PMID:14389299, PMID:13618030, PMID:14907737

Enzyme classification: EC 2.7.1.40, pyruvate kinase
Cross-references: KEGG R00724
Rhea entry RHEA:56956.
